Pentose phosphate pathway in Acidithiobacillus ferrooxidans (strain ATCC 53993 / BNL-5-31) (Leptospirillum ferrooxidans (ATCC 53993))

Class: Carbohydrate degradation

Sub-pathway: D-ribose 5-phosphate from D-ribulose 5-phosphate (non-oxidative stage)
Step 1 of 1: Ribose-5-phosphate isomerase A, gene rpiA (Lferr_0779), UniProt B5ENJ5, EC 5.3.1.6
  aldehydo-D-ribose 5-phosphate = D-ribulose 5-phosphate [RHEA:14657]
  Evidence for the pathway: by sequence model
